Pathway figure: Active Compounds and Targets of Yuanzhi Powder in Treating Alzheimer's Disease and Its Relationship with Immune Infiltration Based on HPLC Fingerprint and Network Pharmacology
Paper: Active Compounds and Targets of Yuanzhi Powder in Treating Alzheimer's Disease and Its Relationship with Immune Infiltration Based on HPLC Fingerprint and Network Pharmacology. Qingsong Liu, et al. Evid Based Complement Alternat Med. 2022;2022:3389180. PMC9307349, F2
Possible Homo sapiens genes, matched automatically to the figure's text: MAP2K4, NFKBIA, PLK2, RB1, MAP2K1, SLC1A3, ITGB5, TUBB3, SNCA, GJA1, ITGAV, GRM1, ADCYAP1, IL6R, FOS, GRIA1, CCL2, CCNA1, SPP1, TNF, GLUL, CHRM1, BCL2, GABRG2, GABRA5, GABRA1, F3
Possible Mus musculus genes, matched automatically to the figure's text: Map2k4, Nfkbia, Plk2, Rb1, Map2k1, Slc1a3, Itgb5, Tubb3, Snca, Gja1, Itgav, Grm1, Adcyap1, Fos, Gria1, Ccl2, Ccna1, Spp1, Tnf, Glul, Chrm1, Bcl2, Gabrg2, Gabra5, Gabra1, F3

Caption: Screening and enrichment analysis of overlapping genes. (a) Venny map showing YZP-AD gene mapping. (b) PPI network exhibiting. (c) The enrichment of GO BP analyses of DEGs based on ClueGO enrichment analyses. (d) Enrichment of KEGG pathway via ClueGO enrichment analyses. ClueGO revealed correlations among channels by calculating the kappa coefficients.
